MNXR129875: reaction in the MetaNetX namespace

Reaction: SSKQ-N-(2,4-dinitrophenyl)ethylenediamine + 2-Aminobenzoyl-KQR = 2-Aminobenzoyl-KQRSSKQ-N-(2,4-dinitrophenyl)ethylenediamine + H2O
Not balanced or not checked.
Compounds:
- SSKQ-N-(2,4-dinitrophenyl)ethylenediamine (MNXM162280; sabiorkM:25604)
- 2-Aminobenzoyl-KQR (MNXM165790; sabiorkM:25663)
- 2-Aminobenzoyl-KQRSSKQ-N-(2,4-dinitrophenyl)ethylenediamine (MNXM165791; sabiorkM:25773)
- H2O (WATER; mnx:WATER), H2O, charge 0, SMILES [H]O[H]
EC numbers: 3.4.21

The same reaction in each source database:
- SABIO-RK 10609: H2O + 2-Aminobenzoyl-KQRSSKQ-N-(2,4-dinitrophenyl)ethylenediamine = SSKQ-N-(2,4-dinitrophenyl)ethylenediamine + 2-Aminobenzoyl-KQR
